MNXR164260: hapalindole-type alkaloid chlorinase

Reaction: 2-oxoglutarate + H(+) + O2 + chloride + ambiguine I = CO2 + succinate + ambiguine E + H2O
Mass and charge balanced.
EC numbers: 1.14.20.14 (hapalindole-type alkaloid chlorinase)

The same reaction in each source database:
- MetaCyc RXN-19289: ambiguine I + 2-oxoglutarate + dioxygen + chloride + H+ => ambiguine E + succinate + CO2 + H2O
